A compound

Properties
* Formula: C20H28O4
* Exact mass: 332.1988
* Mol weight: 332.43

Classification
* Phytochemical compounds > Terpenoids > Diterpenoids (C20) > Others

Name of this compound: Marrubiin
KEGG compound C09128

Cross-references
* CAS: 465-92-9
* PubChem: 11320
* KNApSAcK: C00003452
* NIKKAJI: J5.895E
